SynGO synapse annotation of Senp1
Organism: Mus musculus
Type: Gene Ontology causal activity model
Rationale: "To determine whether SENP1 colocalizes with synaptic markers, we cultured primary hippocampal neurons. ... we identified an area of neuronal processes and performed 3D-SIM (Figure 1B) [45,46]. This technique bypasses the diffraction limits of optical microscopes to reach a resolution of about 100 nm laterally to match the size of synapses [47,48,49,50]. Profile analysis of single loci suggests that SENP1 and synaptophysin colocalize in neuronal processes (Figure 1C,D). To confirm the co-localization results, we decided to perform a similar experiment using a second SENP1 primary antibody. Similarly to our first analysis, we found that SENP1 can localize with synaptophysin (Supplemental Figure S1A). ... To determine whether SENP1 also localizes with post-synaptic markers, we co-stained neurons with antibodies against SENP1, MAP2, and the post-synaptic marker drebrin [52] (Figure 1G-I). Intensity profiles of 3D-SIM images suggest that, in neuronal processes, SENP1 can also localize with drebrin (Figure 1J). We confirmed the results using a second antibody against SENP1 (Supplemental Figure S1B).". Experimental description: M&M: "Primary hippocampal neurons were prepared as previously described by Colnaghi et al., 2019 [36]. Briefly, the dissected hippocampi were obtained from two-day-old CD1 mice." antibodies: SENP1 (C-12, Santa Cruz, sc-271360) SENP6 (79-M, Santa Cruz, sc-100585) SENP7 (E-8, Santa Cruz, sc-373821) microtubule-associated protein 2 (Map2) (Abcam, AB5392) synaptophysin (Synaptic System, GmbH101002) drebrin (Vinci-Biochem, BSR-M05530)
Gene products: Senp1

Annotated activities:
1. activity of Senp1 [PMID 33113832]
   occurs in: postsynaptic cytosol (part of hippocampal formation) [PMID 33113832]